MetaCyc pathway: L-asparagine biosynthesis I

1 reaction in ModelSEED biochemistry, ordered through shared intermediates.

1. rxn00416 | L-aspartate:L-glutamine amido-ligase (AMP-forming) | H2O + ATP + L-Aspartate + L-Glutamine <=> PPi + AMP + L-Glutamate + H+ + L-Asparagine | EC 6.3.5.4

Classes: L-asparagine Biosynthesis; Proteinogenic Amino Acid Biosynthesis; Amino Acid Biosynthesis

Contained in: superpathway of L-asparagine biosynthesis